NRP2-VEGF165 complex
Homo sapiens, CORUM

NRP1 and NRP2 act as receptors for VEGFA indicating that the neuropilins may play a role in cardiovascular biology, in addition to their role in the nervous system. VEGF-A165 is a splice variant of VEGFA.

Synonyms: NRP2-VEGF-A165 complex
Functions: angiogenesis; blood vessel development; vascular endothelial growth factor signaling pathway
Cell line: transfected PAE cells
Purification: cross-linking study
Reference: PMID 11278319

Subunits (2):
- NRP2 (neuropilin 2): Neuropilin-2
- VEGFA (vascular endothelial growth factor A): Vascular endothelial growth factor A, long form
